Pathway figure: E4orf1 molecular mode of action
Paper: E4orf1: The triple agent of adenovirus – Unraveling its roles in oncogenesis, infectious obesity and immune responses in virus replication and vector therapy. Lilian Göttig, et al. Tumour Virus Res. 2024 Jun;17(NA). PMC10937242, F3
Possible Homo sapiens genes, matched automatically to the figure's text: MTG1, ZHX2, ARAF, BRAF, RAF1, MAP2K7, MAP2K1, MAP2K2, EPHB2, MAPK1, MAPK3, PIK3CA, PIK3CB, PIK3CD, PIK3CG, PIK3R3, PIK3R4, PIK3R5, PIK3R6, PIK3R1, PIK3R2, KRAS, HRAS, NRAS, ARHGEF7, CBFA2T2, PPP1R13B, PPP1R12C, CUX1, SART3, MYC, PTGR1, MAPKAP1, MTOR, RICTOR, MLST8, PDK1, PDPK1, AKT1, AKT2, AKT3

Caption: Overview of the E4orf1 molecular mode of action. Schematic overview of various interactions between E4orf1 (blue) and cellular proteins, including the consequences of such interactions. See the main text for detailed descriptions that refer to this figure. HAdV infection and HAdV-induced mechanisms are described in blue, including arrows, while cellular mechanisms are described in black, including arrows. The Raf-Mek-Erk signaling pathway, which induces MYC expression, is faded out, since although HAdV infection activates this pathway, the E4orf1 mode of action is suggested to strongly favor PI3K-Akt-mTOR pathway activation. Red crosses are abrogating modes of action, and yellow stars represent activating signaling
